# ARRB2
Organism: Homo sapiens

Complexes listed under this subunit:
MKK4-ARRB2-JNK3 complex: ARRB2, MAP2K4, MAPK10 [CORUM, Compleat; PMID 11090355]
S1PR1–beta-arrestin 2 complex, ApoM(+)HDL-S1P stimulated: S1PR1, ARRB2 [CORUM; PMID 26268607]